F9 (coagulation factor IX)
Signalling relations curated in SPIKE. Organism: Homo sapiens.

- Member of: factor VIIIa:factor IXa (complex)
- Upstream: F11 activates (+) F9. Extracted automatically from Kegg XML filespath:hsa04610
- Upstream: F2 activates (+) F9. Extracted automatically from Kegg XML filespath:hsa04610
- Upstream: SERPINC1 inhibits (-) F9. Extracted automatically from Kegg XML filespath:hsa04610
- Upstream: HNF4A regulates (effect not stated) F9 by transcription regulation [Naka 1996, PMID 8562402]
- Downstream: F9 activates (+) F10. Extracted automatically from Kegg XML filespath:hsa04610